Reaction: propane-1,2-diol-1-phosphate:NAD+ oxidoreductase
KEGG reaction R04236

## Equation
Propane-1,2-diol 1-phosphate + NAD+ <=> Hydroxyacetone phosphate + NADH + H+

## Compounds
  NAD+ (C00003, C21H28N7O14P2)
  NADH (C00004, C21H29N7O14P2)
  H+ (C00080, H)
  Hydroxyacetone phosphate (C03505, C3H7O5P)
  Propane-1,2-diol 1-phosphate (C03894, C3H9O5P)

## Substrate-product pairs
  NAD+ / NADH (RC00001)
  Hydroxyacetone phosphate / Propane-1,2-diol 1-phosphate (RC00117)

## Enzymes
  propanediol-phosphate dehydrogenase (EC 1.1.1.7)

## Cross-references
  RHEA: 21587
